Agroclavine (cpd05919) in ModelSEED biochemistry

formula C16H19N2, charge 1, mass 238.0; SMILES CC1=C[C@@H]2c3cccc4[nH]cc(c34)C[C@H]2[NH+](C)C1; InChIKey XJOOMMHNYOJWCZ-UKRRQHHQSA-O

Synonyms: (2R,7R)-4,6-dimethyl-6,11-diazatetracyclo[7.6.1.02,7.012,16]hexadeca-1(16),3,9,12,14-pentaen-6-ium; (6aR,10aR)-7,9-dimethyl-4,6,6a,7,8,10a-hexahydroindolo[4,3-fg]quinolin-7-ium; 6,8-dimethyl-8,9-didehydroergolin-6-ium; 8,9-Didehydro-6,8-dimethylergoline; 8,9-didehydro-6,8-dimethylergoline; ergoline

KEGG C09023; MetaCyc CPD-12357; ChEBI 65042

Formed in:
- chanoclavin => H2O + Agroclavine (rxn21773)
- NADPH + H+ + 6,8-Dimethyl-6,7,8,9-tetradehydroergoline => NADP + Agroclavine (rxn40088, EC 1.5.1.46)
Consumed in:
- Agroclavine => Elymoclavine (rxn21792)
- NADPH + O2 + H+ + Agroclavine => H2O + NADP + Elymoclavine (rxn43183)